probable lipoxygenase (PA1169)

Organism: Pseudomonas aeruginosa PAO1
Location: Periplasmic
General function: oxidation-reduction process
Specific function: oxidoreductase activity, acting on single donors with incorporation of molecular oxygen, incorporation of two atoms of oxygen, metal ion binding

Reactions
linoleate + oxygen => (13S)-HPODE

Gene Ontology
Function: oxidoreductase activity, acting on single donors with incorporation of molecular oxygen, incorporation of two atoms of oxygen; metal ion binding
Process: oxidation-reduction process